Organism: Salmonella typhimurium (strain LT2 / SGSC1412 / ATCC 700720)

Member: 7-cyano-7-deazaguanine synthase, gene queC (STM0455), UniProt Q7CR22, EC 6.3.4.20
  7-carboxy-7-carbaguanine + NH4(+) + 2 ATP => 7-cyano-7-carbaguanine + 2 AMP + 2 diphosphate + 2 H(+) [RHEA:27982]
  7-carboxy-7-carbaguanine + ATP + H(+) => 7-carboxyadenylyl-7-carbaguanine + diphosphate [RHEA:85175]
  7-carboxyadenylyl-7-carbaguanine + NH4(+) => 7-amido-7-carbaguanine + AMP + 2 H(+) [RHEA:85179]
  7-amido-7-carbaguanine + ATP => 7-iminomethyladenylyl-7-carbaguanine + diphosphate [RHEA:85183]
  7-iminomethyladenylyl-7-carbaguanine => 7-cyano-7-carbaguanine + AMP + H(+) [RHEA:85187]
  Cofactors: Zn(2+)
  Function: Catalyzes the ATP-dependent conversion of 7-carboxy-7-deazaguanine (CDG) to 7-cyano-7-deazaguanine (preQ(0)).
  Evidence for the pathway: by sequence model

Pathway: 7-cyano-7-deazaguanine biosynthesis (purine metabolism) in Salmonella typhimurium (strain LT2 / SGSC1412 / ATCC 700720).
